Viral interference with accessory cellular components involved in PRR activation
Viral pathogen-induced mechanisms to antagonize mammalian interferon (IFN) signaling pathway. José M. Rojas, et al. Cell Mol Life Sci. 2020 Oct 21 :1-22. PMC7576986, F3

Viral interference with accessory cellular components involved in PRR activation. MeV can interfere with RLR activation by targeting the phosphatase PP1 using 2 distinct mechanisms. MeV V protein can interact with PP1 to prevent the dephosphorylation of MDA-5 required for activation. MeV can interact on the cell surface with the C-lectin receptor DC-SIGN which results in the association of PP1-inhibitor 1 with PP1 thus preventing RLR dephosphorylation. Ebola virus VP35 protein, MERS-CoV 4a protein and arenavirus NP can interfere with PACT binding to dsRNA, a mechanism that potentiates RLR activation. RLR ubiquitination is also essential for adequate activation and transport to MAVS for subsequent IFN signaling events to take place. Riplet and TRIM25 are critical to RIG-I ubiquitination. IAV-NS1 and Denv sfRNA can interfere with TRIM25 activity, whereas Hepatitis C NS3-4A protease can cleave Riplet to impair RIG-I ubiquitination. The mitochondrial-targeting chaperone 14-3-3ε is responsible for RIG-I translocation to the mitochondrial membrane. DenV NS3 protein targets 14-3-3ε using a phosphomimetic domain that displaces activated RIG-I from this chaperone. WNV NS3 possesses a similar domain
